MNXR170567: rhamnogalacturonan I rhamnosyltransferase

Reaction: alpha-D-galacturonosyl-[(1->2)-alpha-L-rhamnosyl-(1->4)-alpha-D-galacturonosyl](n) + UDP-beta-L-rhamnose = [(1->2)-alpha-L-rhamnosyl-(1->4)-alpha-D-galacturonosyl](n+1) + UDP
Not balanced or not checked.
Compounds:
- alpha-D-galacturonosyl-[(1->2)-alpha-L-rhamnosyl-(1->4)-alpha-D-galacturonosyl](n) (MNXM1088880; rheaP:14274)
- UDP-beta-L-rhamnose (MNXM1104675; chebi:83836), C15H22N2O16P2, charge -2, SMILES C[C@@H]1O[C@H](OP(=O)([O-])OP(=O)([O-])OC[C@H]2O[C@@H](N3C=CC(=O)NC3=O)[C@H](O)[C@@H]2O)[C@H](O)[C@H](O)[C@H]1O
- [(1->2)-alpha-L-rhamnosyl-(1->4)-alpha-D-galacturonosyl](n+1) (MNXM1088881; rheaP:14276)
- UDP (MNXM1102128; chebi:58223), C9H11N2O12P2, charge -3, SMILES O=C1C=CN([C@@H]2O[C@H](COP(=O)([O-])OP(=O)([O-])[O-])[C@@H](O)[C@H]2O)C(=O)N1
EC numbers: 2.4.1.351 (rhamnogalacturonan I rhamnosyltransferase)

The same reaction in each source database:
- Rhea 55736: alpha-D-galacturonosyl-[(1->2)-alpha-L-rhamnosyl-(1->4)-alpha-D-galacturonosyl](n) + UDP-beta-L-rhamnose = [(1->2)-alpha-L-rhamnosyl-(1->4)-alpha-D-galacturonosyl](n+1) + UDP + H(+)
